# ATP synthase subunit alpha, mitochondrial (gene ATP5A1, UniProt P19483, BMDBP00730)

Organism: Bos taurus
Type: enzyme
General function: Energy production and conversion
Specific function: Mitochondrial membrane ATP synthase (F(1)F(0) ATP synthase or Complex V) produces ATP from ADP in the presence of a proton gradient across the membrane which is generated by electron transport complexes of the respiratory chain. F-type ATPases consist of two structural domains, F(1) - containing the extramembraneous catalytic core, and F(0) - containing the membrane proton channel, linked together by a central stalk and a peripheral stalk. During catalysis, ATP synthesis in the catalytic domain of F(1) is coupled via a rotary mechanism of the central stalk subunits to proton translocation. Subunits alpha and beta form the catalytic core in F(1). Rotation of the central stalk against the surrounding alpha(3)beta(3) subunits leads to hydrolysis of ATP in three separate catalytic sites on the beta subunits. Subunit alpha does not bear the catalytic high-affinity ATP-binding sites. Binds the bacterial siderophore enterobactin and can promote mitochondrial accumulation of enterobactin-derived iron ions (By similarity).

## Associated metabolites
Hydrogen